# Ptf1a (pancreas specific transcription factor, 1a)

Organism: Mus musculus
Source: TRRUST v2
Content: regulatory links found by sentence-based text mining and checked by hand

Repressed targets (1):
- Atoh7 (atonal bHLH transcription factor 7): PMID 21839069

Targets, direction not stated (3):
- Neurog2 (neurogenin 2): PMID 19641016
- Nr5a2 (nuclear receptor subfamily 5, group A, member 2): PMID 25063451
- Prdm13 (PR domain containing 13): PMID 23639443
